A KEGG ortholog group

Name of this ortholog: uncharacterized protein
KEGG ortholog K09990

Genes in model organisms:
Mycobacterium tuberculosis H37Rv: Rv2227
